L-leucine biosynthesis in Geobacillus stearothermophilus (Bacillus stearothermophilus)

Class: Amino-acid biosynthesis

Sub-pathway: L-leucine from 3-methyl-2-oxobutanoate
Step 1 of 4: 2-isopropylmalate synthase, gene leuA, UniProt Q8RL85, EC 2.3.3.13
  3-methyl-2-oxobutanoate + acetyl-CoA + H2O = (2S)-2-isopropylmalate + CoA + H(+) [RHEA:21524]
  Cofactors: Mn(2+)
  Location: Cytoplasm
  Evidence for the pathway: by sequence model
